Viertel2019 - A Computational model of the mammalian external tufted cell (BioModels BIOMD0000000844)

Publication: PMID 30290156

This is a mathematical conductance-based model of the bursting activity in external tufted (ET) cells of the olfactory bulb. The model includes ion-current based descriptions of the mechanisms underlying bursting in ET cells, with facilitation of blocking various currents to characterise bursting behaviour.

Compartments: compartment (size 1) CL:1001503

Species
- V: initial -51.4085
- Ca: initial 0.000398392; NCIT:C331
- nK: initial 0.0557063; NCIT:C48434; NCIT:C765
- hNaP: initial 0.139259; NCIT:C48434; NCIT:C830
- hH: initial 0.157733; NCIT:C48434
- mLVA: initial 0.0486209; NCIT:C48434; NCIT:C331
- hLVA: initial 0.21683; NCIT:C331; NCIT:C48434
- mBK: initial 0.118223; NCIT:C765; NCIT:C48434
- nHVK: initial 0.0493828; NCIT:C765; NCIT:C48434

Reactions
1. dAdt_V: V => (nothing)
   rate = compartment * Function_for_dAdt_V(INa, IK, ILVA, IH, INaP, IL, IHVA, IBK, IHVK, C)
   GO:0051899
2. dAdt_nK: (nothing) => nK
   rate = compartment * Function_for_Ion(nK_Inf, nK, nK_tau)
   GO:0051899
3. dAdt_hNaP: (nothing) => hNaP
   rate = compartment * Function_for_Ion(hNaP_inf, hNaP, hNaP_tau)
   GO:0051899
4. dAdt_hH: (nothing) => hH
   rate = compartment * Function_for_Ion(hH_inf, hH, hH_tau)
   GO:0051899
5. dAdt_mLVA: (nothing) => mLVA
   rate = compartment * Function_for_Ion(mLVA_inf, mLVA, mLVA_tau)
   GO:0051899
6. dAdt_hLVA: (nothing) => hLVA
   rate = compartment * Function_for_Ion(hLVA_inf, hLVA, hLVA_tau)
   GO:0051899
7. dAdt_mBK: (nothing) => mBK
   rate = compartment * Function_for_Ion(mBK_inf, mBK, mBK_tau)
   GO:0051899
8. dAdt_Ca_Up: (nothing) => Ca
   rate = compartment * Function_for_dAdt_Ca_Up(Ca0, Ca, tau_Ca)
   GO:0051899
9. dAdt_nHVK: (nothing) => nHVK
   rate = compartment * Function_for_Ion(nHVK_inf, nHVK, nHVK_tau)
   GO:0051899
10. dAdt_Ca_Down: Ca => (nothing)
   rate = compartment * Function_for_dAdt_Ca_Down(Ca_buffer, ILVA, IHVA, Ca_z, F, d)
   GO:0051899

Rules and equations
- hNaP_inf = 1 / (1 + exp((V - theta_hNaP) / beta_hNaP))
- hH_inf = 1 / (1 + exp((V - theta_hH) / beta_hH))
- nK_Inf = 1 / (1 + exp((V - theta_nK) / beta_nK))
- mLVA_inf = 1 / (1 + exp((V - theta_mLVA) / beta_mLVA))
- mHVA_inf = 1 / (1 + exp((V - theta_mHVA) / beta_mHVA))
- mNa_inf = 1 / (1 + exp((V - theta_mNa) / beta_mNa))
- mHVK_inf = 1 / (1 + exp((V - theta_mHVK) / beta_mHVK))
- hLVA_inf = 1 / (1 + exp((V - theta_hLVA) / beta_hLVA))
- mNaP_inf = 1 / (1 + exp((V - theta_mNaP) / beta_mNaP))
- nHVK_inf = 1 / (1 + exp((V - theta_nHVK) / beta_nHVK))
- p_mBK = 2.9 + 6.3 * exp((-360) * Ca)
- s = -25.3 + 107.5 * exp((-120) * Ca)
- theta_mBK = -20 + 59.2 * exp((-90) * Ca) + 96.7 * exp((-470) * Ca)
- mBK_inf = 1 / (1 + exp((V - theta_mBK) / beta_mBK))
- f = 1 / (10 * (exp((-(V + 100 - s)) / 63.6) + exp((-150 + V + 100 - s) / 63.6))) - 5.2
- IHVK = gHVK * mHVK_inf * nHVK * (V - vK)
- hH_tau = tau_hH_T * exp(delta_hH_T * (V - theta_hH_T) / beta_hH_T) / (1 + exp((V - theta_hH_T) / beta_hH_T))
- IL = gL * (V - vL)
- mBK_tau = (-(p_mBK - 1)) * (f - 0.2) / 0.8 + mBK_base
- IBK = gBK * mBK * (V - vK)
- nK_tau = tau_nK / cosh((V - theta_nK) / (2 * beta_nK))
- INa = gNa * (1 - nK) * mNa_inf^3 * (V - vNa)
- INaP = gNaP * mNaP_inf * hNaP * (V - vNa)
- IH = gH * hH * (V - vH)
- hLVA_tau = tau_hLVA / cosh((V - theta_hLVA) / (2 * beta_hLVA))
- ILVA = gLVA * mLVA^2 * hLVA * (V - vCa)
- IHVA = gHVA * mHVA_inf * (V - vCa)
- mLVA_tau = tau_mLVA / cosh((V - theta_mLVA) / (2 * beta_mLVA))
- nHVK_tau = 1000 / (1 + exp(-(V + 35))) + 1000
- hNaP_tau = tau_hNaP / cosh((V - theta_hNaP) / (2 * beta_hNaP))
- IK = gK * nK^4 * (V - vK)

Functions
- Function_for_dAdt_Ca_Down(Ca_buffer, ILVA, IHVA, Ca_z, F, d) = Ca_buffer * 10 * (ILVA + IHVA) / (Ca_z * F * d)
- Function_for_dAdt_V(INa, IK, ILVA, IH, INaP, IL, IHVA, IBK, IHVK, C) = (INa + IK + ILVA + IH + INaP + IL + IHVA + IBK + IHVK) / C
- Function_for_Ion(inf, ion, tau) = (inf - ion) / tau
- Function_for_dAdt_Ca_Up(Ca0, Ca, tau_Ca) = (Ca0 - Ca) / tau_Ca

Parameters
vL = -62.5; vH = -35; vNa = 45; vK = -105; vCa = 120; gL = 2.5; gH = 20; gNaP = 8.3244; gLVA = 15.0213; gNa = 29.17; gK = 12.96; gHVA = 2
gBK = 5; gHVK = 10; theta_mNa = -25; beta_mNa = -6.5; theta_nK = -26; beta_nK = -9; tau_nK = 10; theta_mLVA = -37.1; beta_mLVA = -4.8916; tau_mLVA = 40; theta_hLVA = -59.2; beta_hLVA = 11.2326
tau_hLVA = 350; theta_mHVA = -10; beta_mHVA = -6.5; theta_mNaP = -40; beta_mNaP = -4; theta_hNaP = -54; beta_hNaP = 5; tau_hNaP = 500; theta_hH = -61.32; beta_hH = 5.855; tau_hH_T = 100; delta_hH_T = 0.205
theta_hH_T = -65.95; beta_hH_T = 4.44; theta_mHVK = -40; beta_mHVK = -2; theta_nHVK = -30; beta_nHVK = -2; mBK_base = 170; beta_mBK = -15.6; Ca0 = 2e-05; tau_Ca = 8; Ca_buffer = 0.5; Ca_z = 2
d = 1; C = 21; F = 96485